Organism: Ehrlichia ruminantium (strain Gardel)

Member: Flavin-dependent thymidylate synthase, gene thyX (ERGA_CDS_07060), UniProt Q5FG35, EC 2.1.1.148
  dUMP + (6R)-5,10-methylene-5,6,7,8-tetrahydrofolate + NADPH + H(+) = dTMP + (6S)-5,6,7,8-tetrahydrofolate + NADP(+) [RHEA:29043]
  Cofactors: FAD
  Function: Catalyzes the reductive methylation of 2'-deoxyuridine-5'-monophosphate (dUMP) to 2'-deoxythymidine-5'-monophosphate (dTMP) while utilizing 5,10-methylenetetrahydrofolate (mTHF) as the methyl donor, and NADPH and FADH(2) as the reductant.
  Evidence for the pathway: by sequence model

Pathway: dTTP biosynthesis (pyrimidine metabolism) in Ehrlichia ruminantium (strain Gardel).
